# IscR regulon

Organism: Haemophilus ducreyi 35000HP
Source: RegPrecise 3
Regulator type: Transcription factor
Regulation mode: activator (repressor)
Size: 10 genes in 2 operons
Method: comparative genomics reconstruction; positions are relative to the first gene's start codon

Regulated operons:
Operon iscR-iscS-iscU-iscA-hscB-DUF2625-hscA-fdx-yfhJ
  Site: ATGCTTGACTAAAATAGTCGAGTAT at -75 (score 6.2)
  iscR (HD1080): Iron-sulfur cluster regulator IscR
  iscS (HD1082): Cysteine desulfurase (EC 2.8.1.7), IscS subfamily
  iscU (HD1083): Iron-sulfur cluster assembly scaffold protein IscU
  iscA (HD1084): Iron binding protein IscA for iron-sulfur cluster assembly
  hscB (HD1085): Chaperone protein HscB
  DUF2625 (HD1086): conserved hypothetical protein, DUF2625
  hscA (HD1087): Chaperone protein HscA
  fdx (HD1088): ferredoxin, 2Fe-2S type, ISC system
  yfhJ (HD1089): putative Fe-S cluster assembly protein
Operon nfuA
  Site: ATGGCTGATAATTTTAGTCAAGTTA at -47 (score 5.6)
  nfuA (HD0378): NfuA Fe-S protein maturation

Biological process: Iron-sulfur cluster biogenesis
Effector: Iron-sulfur cluster redox state
Regulator family: Rrf2
Regulator locus tag: HD1080
Regulog: IscR - Pasteurellales
